BTK: innate immunity interactions
Curated in InnateDB. Organism: Homo sapiens.

BTK physically associates with TIRAP (MAL) (physical association). docking, PMID 24840642